MNXR130174: unspecific monooxygenase

Reaction: hexadecanoate + O2 + NADPH = Hydroxylated hexadecanoate + NADP(+) + H2O
Not balanced or not checked.
Compounds:
- hexadecanoate (MNXM108; chebi:7896), C16H31O2, charge -1, SMILES CCCCCCCCCCCCCCCC(=O)[O-]
- O2 (MNXM735438; chebi:15379), O2, charge 0, SMILES O=O
- NADPH (MNXM738702; chebi:57783), C21H26N7O17P3, charge -4, SMILES NC(=O)C1=CN([C@@H]2O[C@H](COP(=O)([O-])OP(=O)([O-])OC[C@H]3O[C@@H](N4C=NC5=C4N=CN=C5N)[C@H](OP(=O)([O-])[O-])[C@@H]3O)[C@@H](O)[C@H]2O)C=CC1
- Hydroxylated hexadecanoate (MNXM167961; sabiorkM:26107)
- NADP(+) (MNXM5; chebi:58349), C21H25N7O17P3, charge -3, SMILES NC(=O)C1=CC=C[N+]([C@@H]2O[C@H](COP(=O)([O-])OP(=O)([O-])OC[C@H]3O[C@@H](N4C=NC5=C4N=CN=C5N)[C@H](OP(=O)([O-])[O-])[C@@H]3O)[C@@H](O)[C@H]2O)=C1
- H2O (WATER; mnx:WATER), H2O, charge 0, SMILES [H]O[H]
EC numbers: 1.14.14.1 (unspecific monooxygenase)

The same reaction in each source database:
- SABIO-RK 10946: H+ + NADPH + O2 + Palmitate = H2O + NADP+ + Hydroxylated hexadecanoate
